EC 1.14.13.78: ent-kaurene oxidase (BRENDA)
Reaction: ent-kaur-16-en-19-al + NADPH + O2 = ent-kaur-16-en-19-oate + NADP+ + H2O
Class: Oxidoreductases > Acting on paired donors, with incorporation or reduction of molecular oxygen > With NADH or NADPH as one donor, and incorporation of one atom of oxygen into the other donor
Synonyms: CYP701, CYP701A, CYP701A3, CYP701A6, CYP701B1, EKO, ent-kaurene oxidase, ent-kaurene oxidase-like protein, kaurene oxidase, KO, KO2, KOS1, KOS2, KOS3, KOS4, More, OsKO, OsKO2, P450-4, PsKO1
MetaCyc pathways: gibberellin A12 biosynthesis; gibberellin biosynthesis IV (Gibberella fujikuroi); steviol biosynthesis